Reaction: a guanine in DNA (MNXM17366) + S-methyl-L-cysteine residue (MNXM728745) = PROT-CYS (MNXM680837) + an O6-methylguanine in DNA (MNXM731694)
Mass and charge balanced.
Compounds:
- a guanine in DNA (MNXM17366; metacycM:DNA-Guanines), C10H11N5O10P2*2, charge -2, SMILES [*]OP(=O)([O-])OC[C@H]1O[C@@H](N2C=NC3=C2N=C(N)NC3=O)C[C@@H]1OP(=O)([O-])O[*]
- S-methyl-L-cysteine residue (MNXM728745; chebi:82612), C4H7NOS*2, charge 0, SMILES [*]N[C@@H](CSC)C([*])=O
- PROT-CYS (MNXM680837; seedM:cpd27814), C3H5NOS*2, charge 0, SMILES [*][NH2+][C@@H](C[S-])C([*])=O
- an O6-methylguanine in DNA (MNXM731694; metacycM:DNA-6-O-Methyl-Guanines), C11H13N5O10P2*2, charge -2, SMILES [*]OP(=O)([O-])OC[C@H]1O[C@@H](N2C=NC3=C(OC)N=C(N)N=C32)C[C@@H]1OP(=O)([O-])O[*]

The same reaction in each source database:
- ModelSEED: DNA-6-O-Methyl-Guanines + PROT-CYS = DNA-Guanines + Protein-S-methyl-L-cysteine

Names: methylated-DNA-[protein]-cysteine S-methyltransferase; 2.1.1.63-RXN.c; 6-O-methylguanine-DNA methyltransferase; DNA-6-O-methylguanine:[protein]-L-cysteine S-methyltransferase; O-6-methylguanine-DNA-alkyltransferase; 2.1.1.63-RXN.e; methylated-DNA--[protein]-cysteine S-methyltransferase
EC numbers: 2.1.1.63 (methylated-DNA--[protein]-cysteine S-methyltransferase)
Source identifiers: ModelSEED rxn17426, ModelSEED rxn17427
MetaNetX MNXR174017
